Curated chemical-gene interactions, Comparative Toxicogenomics Database
Organism: Mus musculus

The compound results in increased expression of mRNA:
- Ppargc1a (PMID 28853159)

Interactions in context:
- the compound inhibits the reaction [TGFB1 protein results in increased expression of COL3A1 mRNA] (PMID 33341026)
- the compound inhibits the reaction [3-nitropropionic acid results in increased expression of IL6 mRNA] (PMID 28853159)
- the compound inhibits the reaction [3-nitropropionic acid results in increased expression of NOS2 mRNA] (PMID 28853159)
- T 0070907 inhibits the reaction [the compound inhibits the reaction [3-nitropropionic acid results in increased expression of NOS2 mRNA]] (PMID 28853159)
- the compound inhibits the reaction [TGFB1 protein results in increased expression of TNC mRNA] (PMID 33341026)
- the compound inhibits the reaction [3-nitropropionic acid results in increased expression of TNF mRNA] (PMID 28853159)
- T 0070907 inhibits the reaction [the compound inhibits the reaction [3-nitropropionic acid results in increased expression of TNF mRNA]] (PMID 28853159)

Effects on cell and tissue processes:
- the compound inhibits the reaction [Dietary Fats results in increased adipose tissue development], in Adipose Tissue (PMID 33341026)
- the compound inhibits the reaction [[Iodoacetic Acid affects ATP metabolic process] which results in decreased abundance of Adenosine Triphosphate], in Hippocampus, Neurons, Cell Line (PMID 31104297)
- the compound inhibits the reaction [Glutamic Acid results in increased ferroptosis], in Hippocampus, Neurons, Cell Line (PMID 31104297)
- the compound inhibits the reaction [Dietary Fats results in increased leukocyte migration], in Liver, Leukocytes (PMID 33341026)
- the compound inhibits the reaction [3-nitropropionic acid affects locomotion involved in locomotory behavior] (PMID 28853159)
- T 0070907 inhibits the reaction [the compound inhibits the reaction [3-nitropropionic acid affects locomotion involved in locomotory behavior]] (PMID 28853159)
- the compound results in increased mitochondrion organization, in Neurons, Cell Line, Tumor (PMID 28853159)
- the compound inhibits the reaction [Carbon Tetrachloride results in increased monocyte extravasation], in Liver, Macrophages (PMID 33341026)
- the compound inhibits the reaction [Carbon Tetrachloride results in increased T cell extravasation], in Liver, T-Lymphocytes (PMID 33341026)

Compound: delta(9)-tetrahydrocannabinolic acid (MeSH C025351)
